Caption: Working model of the mechanical response pathway by which pressure and shear stimulate tumor cell adhesion. FAK is activated in response to mechanical stimuli through a dual signaling pathway requiring an intact cytoskeleton, α-actinin, and paxillin as well as cytoskeleton-independent activation of Src. FAK and Src colocalize to β1-integrin heterodimers in an Akt- and α-actinin-dependent manner, respectively. FAK–Src complex formation and signaling stimulates PI3K-dependent activation of ILK, resulting in β1-integrin phosphorylation and conformational activation, increasing substrate binding affinity. Image courtesy of, and with permission from, Ref. David H. Craig (Department of Surgery; Michigan State University; Lansing, Michigan United States). Copyright 2009 Cell Cycle Published by HHS Public Access. All rights reserved.
Paper: Onco-Esthetics Dilemma: Is There a Role for Electrocosmetic-Medical Devices?. Beniamino Palmieri, et al. Front Oncol. 2020;10:528624. PMC7879986, F8
Pathway figure: Working model of the mechanical response pathway by which pressure and shear stimulate tumor cell adhesion
